Teichuronic acid biosynthesis: steps and enzymes across species

Class: Cell wall biogenesis. Curated in 1 organisms.

Members:
- Putative undecaprenyl-phosphate N-acetylgalactosaminyl 1-phosphate transferase (EC 2.7.8.40), 1 protein: di-trans,octa-cis-undecaprenyl phosphate + UDP-N-acetyl-alpha-D-galactosamine = N-acetyl-alpha-D-galactosaminyl-di-trans,octa-cis-undecaprenyl diphosphate + UMP
- Teichuronic acid biosynthesis protein TuaB, 1 protein
- Putative teichuronic acid biosynthesis glycosyltransferase TuaC (EC 2.4.-.-), 1 protein
- Teichuronic acid biosynthesis protein TuaE, 1 protein
- Teichuronic acid biosynthesis protein TuaF, 1 protein
- Putative teichuronic acid biosynthesis glycosyltransferase TuaG (EC 2.4.-.-), 1 protein
- Putative teichuronic acid biosynthesis glycosyltransferase TuaH (EC 2.4.-.-), 1 protein
